Type: protein
Organism: Homo sapiens

Curated causal relations that act on it:
NOTCH1 (Neurogenic locus notch homolog protein 1) increases the expression of [this protein] by transcriptional regulation (indirect).
  Evidence (PMID 16990763; Homo sapiens, T-lymphocyte): Interestingly, in absence of delta signal, both hes-1 and [this protein] decreased, and further decreased by incubation with dapt. (figure 4). This pharmacological approach therefore provides additional evidence that [this protein], similar to hes1, is a true notch target gene.

Regulated entity: TCFL5
Identifier: Q9UL49
Protein name: Transcription factor-like 5 protein